RHEA:31683: prosolanapyrone-III cycloisomerase

Enzyme classification: EC 5.5.1.20, prosolanapyrone-III cycloisomerase
Equation: prosolanapyrone III = (-)-solanapyrone A
Left side:
- prosolanapyrone III: CHEBI:63164; formula C18H22O4, charge 0; SMILES C/C=C/C=C/CCCC/C=C/c1cc(OC)c(C=O)c(=O)o1
Right side:
- (-)-solanapyrone A [solanapyrone A]: CHEBI:38229; formula C18H22O4, charge 0; SMILES COc1cc([C@H]2[C@@H]3CCCC[C@@H]3C=C[C@@H]2C)oc(=O)c1C=O
Reaction SMILES (left to right): [H]C(=O)C1=C(OC)C=C(/C=C/CCCC/C=C/C=C/C)OC1=O>>[H]C(=O)C1=C(OC)C=C([C@@H]2[C@@H](C)/C=C\[C@@]3([H])CCCC[C@@]23[H])OC1=O
Status: approved, chemically balanced.
Cross-references: KEGG R09918; MetaCyc RXN-12675

Enzymes curated in Swiss-Prot (1 proteins, 1 organisms):
- Alternaria solani: sol5, Bifunctional solanapyrone synthase (D7UQ40; physiological direction left-to-right; experimental; PMID:18256508, PMID:20486243, PMID:9659400)

Literature: PMID:18256508, PMID:20486243, PMID:9659400
